Organism: Pseudomonas aeruginosa PAO1
Location: Cytoplasm
General function: Involved in catalytic activity
Specific function: Catalyzes the complicated ring closure reaction between the two acyclic compounds 1-deoxy-D-xylulose-5-phosphate (DXP) and 3-amino-2-oxopropyl phosphate (1-amino-acetone-3-phosphate or AAP) to form pyridoxine 5'-phosphate (PNP) and inorganic phosphate

Reactions
1-Deoxy-D-xylulose 5-phosphate + 2-Amino-3-phosphonopropionic acid => Pyridoxine 5'-phosphate + Phosphate + Hydrogen ion + 2 Water

Metabolites
1-Deoxy-D-xylulose 5-phosphate; 3-Amino-2-oxopropyl phosphate; Carbon dioxide; Hydrogen ion; Inorganic phosphate; NAD; NADH; O-Phospho-4-hydroxy-L-threonine; Phosphate; Pyridoxine 5'-phosphate; Water

Gene Ontology
Component: cell part; cytoplasm; intracellular part
Function: catalytic activity
Process: metabolic process; pyridoxine biosynthetic process; pyridoxine metabolic process; small molecule metabolic process; vitamin B6 metabolic process; vitamin metabolic process; water-soluble vitamin metabolic process

Protein: Pyridoxine 5'-phosphate synthase (pdxJ, PA0773); also called PNP synthase